A drug group

## Class
* Neuropsychiatric agent
* DG02030  Anesthetics

Name of this drug group: Local anesthetic
KEGG drug group DG01675

## Members
* Esterified local anesthetic
* C17723  Metabutethamine
* DG00298  Procaine
* D08422  Procaine (INN)
* D00740  Procaine hydrochloride (JP19/USP)  <JP>
* DG00296  Tetracaine
* D00551  Tetracaine (USP/INN)
* D00741  Tetracaine hydrochloride (JP19/USP)  <US>
* DG00800  Chloroprocaine
* D07678  Chloroprocaine (INN)
* D00732  Chloroprocaine hydrochloride (USP)  <US>
* DG00808  Cocaine
* D00110  Cocaine (USP)
* D02182  Cocaine hydrochloride (JP19/USP)  <US>
* DG00379  Aminobenzoic acid
* D02456  Aminobenzoic acid (USP)
* D00552  Benzocaine (USP/INN); Ethyl aminobenzoate (JP19)  <JP>
* D02906  Aminobenzoate potassium (USP)
* D02907  Aminobenzoate sodium (USP)
* Amide type local anesthetic
* DG00801  Bupivacaine
* D07552  Bupivacaine (USAN/INN)  <US>
* D01450  Bupivacaine hydrochloride (USP); Bupivacaine hydrochloride hydrate (JP19)  <JP/US>
* DG00196  Lidocaine
* D00358  Lidocaine (JP19/USP/INN)  <JP/US>
* D02086  Lidocaine hydrochloride (JAN/USP)  <JP/US>
* D08127  Lidocaine hydrochloride monohydrate  <JP/US>
* DG00802  Mepivacaine
* D08181  Mepivacaine (INN)
* D00738  Mepivacaine hydrochloride (JP19/USP)  <JP/US>
* DG00803  Prilocaine
* D00553  Prilocaine (USP/INN); Propitocaine (JAN)
* D01243  Prilocaine hydrochloride (USP); Propitocaine hydrochloride (JAN)  <US>
* D07284  Butanilicaine (INN)
* DG00297  Dibucaine
* D00733  Dibucaine (USP); Cinchocaine (INN)
* D02220  Dibucaine hydrochloride (JP19/USP)
* DG00804  Etidocaine
* D04095  Etidocaine (USAN/INN)
* D00737  Etidocaine hydrochloride
* DG00805  Articaine
* D07468  Articaine (INN)
* D02991  Articaine hydrochloride (JAN/USP)
* DG00806  Ropivacaine
* D08490  Ropivacaine (INN)
* D04048  Ropivacaine hydrochloride (USP); Ropivacaine hydrochloride hydrate (JAN)  <JP/US>
* DG00807  Levobupivacaine
* D08116  Levobupivacaine (INN)
* D01287  Levobupivacaine hydrochloride (JAN/USAN)  <JP>
* DG00299  Oxetacaine
* D01152  Oxethazaine (JP19/USAN); Oxetacaine (INN)  <JP>
* D08311  Oxetacaine hydrochloride
* DG01546  Trimecaine
* D08640  Trimecaine (INN)
* D08641  Trimecaine hydrochloride
* D01878  Tolycaine hydrochloride (JAN)
* D03719  Dexivacaine (USAN/INN)
* D05665  Pyrrocaine (USAN/INN)
* D05743  Rodocaine (USAN)
* D04088  Ethyl chloride (USP)
* Dyclonine
* D07881  Dyclonine (INN)
* D00735  Dyclonine hydrochloride (USP)  <US>
* Phenol
* D00033  Phenol (JP19/USP); Liquefied phenol (JP19); Phenol for disinfection (JP19)  <JP>
* D06534  Phenolated water (JP19); Phenolated water for disinfection (JP19)  <JP>
* D00250  Capsaicin (JAN/USP)  <US>
* Oxybuprocaine
* D08319  Oxybuprocaine (INN)
* D01768  Benoxinate hydrochloride (USP); Oxybuprocaine hydrochloride (JP19)  <JP>
* Proxymetacaine
* D08448  Proxymetacaine (INN)
* D02098  Proparacaine hydrochloride (USP)  <US>
* D01967  p-Butylaminobenzoyldiethylaminoethyl hydrochloride (USAN); Diethylaminoethyl p-butylaminobenzoate hydrochloride (JAN)
